Automatic matches of the figure's words to Homo sapiens gene names (unchecked): SPTA1, HPPD, HPD, HPT, MRS2, PDP1

Caption: Schematic model for the metabolic engineering of CHLSYN, TyrA, HPPD and HPT genes to achieve high seed tocochromanol contents in Arabidopsis. (A–C), three scenarios of combinations of different genetic backgrounds for the chlorophyll salvage pathway, the TyrA and HPPD pathway regulating HGA content, and the HPT expression level alter the balance between GGDP and PDP, resulting in tocotrienol or tocopherol synthesis, respectively. The thickness of the arrows represents flux through the metabolic pathway; the sizes of the blue, green and yellow circles showing HGA, PDP and GGDP contents were adjusted according to the metabolite pool size under each scenario. The dominating product of the pathway, i.e. tocopherol or tocotrienol, were shown in bold letters. According to the results, (B) scenario would be the best option, resulting in elevated PDP and HGA levels, as well as a favored condition for the tocopherol biosynthesis
Paper: Vitamin E biofortification: enhancement of seed tocopherol concentrations by altered chlorophyll metabolism. Ping Qin, et al. Front Plant Sci. 2024;15(NA). PMC10925712, F6
Pathway figure: Schematic model for the metabolic engineering of CHLSYN, TyrA, HPPD and HPT genes to achieve high seed tocochromanol contents in Arabidopsis
